OptFlux repository model iAbaylyiV4: L-methionine biosynthesis III
Organism: Acinetobacter baylyi ADP1
2 reactions and 3 genes.
The model file names no subsystems; reactions are grouped by the subsystem or pathway that their identifiers have in BiGG, VMH, KEGG or MetaCyc, so a group may be only a fragment of its pathway.

reaction | equation | compartment | EC | gene rule | PMID
HOMOSERINE-O-ACETYLTRANSFERASE-RXN: homoserine o-acetyltransferase | homoserine + acetyl-coa ⇌ coenzyme a + o-acetyl-l-homoserine | cytosol | - | metX [ACIAD0529] | -
ACETYLHOMOSER-CYS-RXN: o-acetylhomoserine sulfhydrolase | h2s + o-acetyl-l-homoserine → homocysteine + acetate | cytosol | - | ACIAD_RS15305 [ACIAD3382] or ACIAD_RS10585 [ACIAD2314] | -